A human signalling or metabolic network element (an asterisk marks a variant)

[Definition]
(CCL5,CCL7,CCL11,CCL13,CCL15,CCL24,CCL26,CCL27,CCL28) -> CCR3

[Steps]
Step 1: (CCL5,CCL7,CCL11,CCL13,CCL15,CCL24,CCL26,CCL27,CCL28) activates CCR3.

[Genes]
- CCL5; C-C motif chemokine ligand 5 (GeneID 6352)
- CCL7; C-C motif chemokine ligand 7 (GeneID 6354)
- CCL11; C-C motif chemokine ligand 11 (GeneID 6356)
- CCL13; C-C motif chemokine ligand 13 (GeneID 6357)
- CCL15; C-C motif chemokine ligand 15 (GeneID 6359)
- CCL24; C-C motif chemokine ligand 24 (GeneID 6369)
- CCL26; C-C motif chemokine ligand 26 (GeneID 10344)
- CCL27; C-C motif chemokine ligand 27 (GeneID 10850)
- CCL28; C-C motif chemokine ligand 28 (GeneID 56477)
- CCR3; C-C motif chemokine receptor 3 (GeneID 1232)

This network is CCL5/7/11/13/15/24/26/27/28 to CCR3 signaling.
KEGG network element N01181, Homo sapiens
Type: Reference

[Network maps]
- Cytokine-cytokine receptor interaction (viruses) (nt06150)

[Pathways]
- Cytokine-cytokine receptor interaction (hsa04060)

[References]
- Turner MD et al. Cytokines and chemokines: At the crossroads of cell signalling and inflammatory disease. Biochim Biophys Acta 1843:2563-2582 (2014) doi:10.1016/j.bbamcr.2014.05.014
